iCW773R: genome-scale metabolic model of Corynebacterium glutamicum ATCC 13032
A model in the BiGG Models knowledgebase.

The model has 1194 reactions, 949 metabolites and 747 genes. Metabolites by compartment: cytosol 737, extracellular space 212.
The model file names no subsystems; reactions are grouped by the subsystem or pathway that their identifiers have in BiGG, VMH, KEGG or MetaCyc, so a group may be only a fragment of its pathway.

Subsystems (reactions, genes):
- Exchange and demand reactions: 163, 0
- Transport, Inner Membrane: 155, 70
- Cofactor and Prosthetic Group Biosynthesis: 109, 112
- Cell Envelope Biosynthesis: 106, 37
- Nucleotide Salvage Pathway: 84, 34
- Reactions with no subsystem: 65, 45
- Transport, Outer Membrane Porin: 57, 6
- Alternate Carbon Metabolism: 51, 58
- Glycerophospholipid metabolism: 41, 14
- Oxidative Phosphorylation: 37, 34
- Inorganic Ion Transport and Metabolism: 34, 52
- Purine and Pyrimidine Biosynthesis: 23, 23
- Arginine and proline metabolism: 21, 28
- tRNA charging: 21, 72
- Tyrosine, Tryptophan, and Phenylalanine Metabolism: 19, 20
- Glycolysis / Gluconeogenesis: 18, 28
- Membrane Lipid Metabolism: 15, 12
- Valine, leucine, and isoleucine metabolism: 15, 11
- Transport: 13, 1
- Citric Acid Cycle: 13, 17
- Threonine and Lysine Metabolism: 13, 15
- Histidine metabolism: 10, 12
- Cysteine Metabolism: 9, 11
- Alanine and Aspartate Metabolism: 8, 7
- Anaplerotic Reactions: 8, 7
- Murein Biosynthesis: 8, 6
- Pentose phosphate pathway: 8, 7
- Transport, periplasmatic: 8, 2
- Glycine and Serine Metabolism: 7, 7
- Methionine Metabolism: 7, 11
- Pyruvate metabolism: 7, 9
- Nitrogen metabolism: 6, 6
- Folate Metabolism: 6, 4
- Transport, Outer Membrane: 6, 2
- Glutamate metabolism: 5, 6
- Lipopolysaccharide Biosynthesis / Recycling: 2, 5
- Methylglyoxal Metabolism: 2, 2
- Biomass and maintenance functions: 2, 0
- ROS Detoxification: 2, 2
- Glycine, serine and threonine metabolism: 1, 1
- Alternate Carbon and Nitrogen source, Amines and Polyamines Metabolism: 1, 1
- Butanoate metabolism: 1, 1
- Sulfur metabolism: 1, 2
- Fatty acid biosynthesis: 1, 0
- Glyoxylate Metabolism: 1, 1
- Inositol phosphate metabolism: 1, 1
- Murein Recycling: 1, 1
- Nucleotide Metabolism: 1, 1
- Respiration: 1, 0

Biomass reaction cgl biomass objective function (ATCC13032): 0.098705 arabino + 47.7 ATP + 0.01039 DNA + 47.7 H2O + 0.062224 ions + 0.10598 mycoli + 0.098705 peptid + 0.029092 phosph + 0.54028 protein + 0.05195 RNA c + 0.002679 soluble-pool => 47.7 ADP + Biomass: total + 47.7 H+ + 47.7 Phosphate